Relations of Homo sapiens EBLN3P in Comparative Toxicogenomics Database, through Pathway Commons

EBLN3P is affected by benzo[a]pyrene [PMID 26238291]; benzo[a]pyrene diol epoxide I [PMID 26238291]; cisplatin [PMID 27594783]; doxorubicin [PMID 29803840]; methylparaben [PMID 31745603].